A human gene variant entry

Variations
* mutations; OmimVar: 182810

Networks
* Cytoskeleton in neurons (nt06541)
* IgSF CAM signaling (nt06546)

Diseases
* Hereditary spastic paraplegia (H00266)
* Early infantile epileptic encephalopathy (H00606)
* Distal hereditary motor neuropathies (H00856)
* Developmental delay with or without epilepsy (H02989)

The variant described above: SPTAN1 mutation
KEGG variant 6709v1, Homo sapiens
Type: Loss of function
Gene: SPTAN1  spectrin alpha chain, non-erythrocytic 1 isoform 2

References
* Tohyama J et al. SPTAN1 encephalopathy: distinct phenotypes and genotypes. J Hum Genet 60:167-73 (2015) doi:10.1038/jhg.2015.5
* Morsy H et al. Expanding SPTAN1 monoallelic variant associated disorders: From epileptic encephalopathy to pure spastic paraplegia and ataxia. Genet Med 25:76-89 (2023) doi:10.1016/j.gim.2022.09.013
* Beijer D et al. Nonsense mutations in alpha-II spectrin in three families with juvenile onset hereditary motor neuropathy. Brain 142:2605-2616 (2019) doi:10.1093/brain/awz216
